Kinetic measurements of one enzymatic reaction
Pseudomonas aeruginosa: With NAD(+) or NADP(+) as acceptor (EC 1.5.1), cntM (Q9HUX5). Source: Staphylopine, pseudopaline, and yersinopine dehydrogenases: A structural and kinetic analysis of a new functional class of opine dehydrogenase (PMID 29618515).
  - forward direction; rate law Michaelis-Menten; recombinant; 22 °C; kcat/Km(2-Oxoglutarate) 1.5e+04 ± 800 M^-1 s^-1, kcat 0.92 ± 0.01 s^-1, concentration(unknown compound) 2e-06 M, concentration(2-Oxoglutarate) 0 to 0.006 M, Km(2-Oxoglutarate) 6.1e-05 ± 3e-06 M, concentration(NADH) 0.0004 M
  - forward direction; rate law Michaelis-Menten; recombinant; 22 °C; concentration(unknown compound) 2e-06 M, kcat 0.71 ± 0.02 s^-1, concentration(NADH) 0.0004 M, concentration(2-Oxoglutarate) 0.002 M

Reaction: NADH + H+ + 2-Oxoglutarate + L-Histidine nicotianamine <-> NAD+ + H2O + Pseudopaline (SABIO-RK)